Organism: Homo sapiens
Source: UniProt family, family

Members (28):
- TAS2R1, TAS2R10, TAS2R13, TAS2R14, TAS2R16, TAS2R19, TAS2R2, TAS2R20, TAS2R3, TAS2R30, TAS2R31, TAS2R33, TAS2R36, TAS2R38, TAS2R39, TAS2R4, TAS2R40, TAS2R41, TAS2R42, TAS2R43, TAS2R45, TAS2R46, TAS2R5, TAS2R50, TAS2R60, TAS2R7, TAS2R8, TAS2R9

Category: G-protein coupled receptor T2R